RHEA:61204: L-arginyl-[protein] + methylglyoxal + L-cysteinyl-[protein] = N(5)-[4-(S-L-cysteinyl-[protein])-5-methyl-1H-imidazol-2-yl]-L-ornithinyl-[protein] + 2 H2O + H(+)

Left side:
- L-arginyl-[protein]: GENERIC:10532; reactive part L-arginine residue (CHEBI:29965)
- methylglyoxal: CHEBI:17158; formula C3H4O2, charge 0; SMILES CC(=O)C=O
- L-cysteinyl-[protein]: GENERIC:10131; reactive part L-cysteine residue (CHEBI:29950)
Right side:
- N(5)-[4-(S-L-cysteinyl-[protein])-5-methyl-1H-imidazol-2-yl]-L-ornithinyl-[protein]: GENERIC:15770; reactive part N(5)-[4-(S-L-cysteinyl residue)-5-methyl-1H-imidazol-2-yl]-L-ornithine residue (CHEBI:144464)
- H(+) [hydron]: CHEBI:15378; formula H, charge 1; SMILES [H+]
- 2 x H2O [water]: CHEBI:15377; formula H2O, charge 0; SMILES O
Reaction SMILES (left to right): *N[C@@H](CCCNC(N)=[NH2+])C(*)=O.[H]C(=O)C(C)=O.*N[C@@H](CS)C(*)=O>>*N[C@@H](CCCNC1=NC(SC[C@H](N*)C(*)=O)=C(C)N1)C(*)=O.[H]O[H].[H]O[H].[H+]
Status: approved, chemically balanced.
Comment: This reaction can occur spontaneously.

Literature: PMID:30323285
